Reaction: (2E,7Z,10Z)-hexadecatrienoyl-CoA = (3E,7Z,10Z)-hexadecatrienoyl-CoA
Not balanced or not checked.
Compounds:
- (2E,7Z,10Z)-hexadecatrienoyl-CoA (MNXM1093107; biggM:hd2710coa)
- (3E,7Z,10Z)-hexadecatrienoyl-CoA (MNXM1093114; biggM:hd3710coa)

The same reaction in each source database:
- BiGG: (2E,7Z,10Z)-hexadecatrienoyl-CoA = (3E,7Z,10Z)-hexadecatrienoyl-CoA

Names: Delta-3(Z)-Delta-2(E)-enoyl-CoA isomerase (16:3(3E,7Z,10Z))

Source identifiers: BiGG ECOAI163_3E7Z10Z_m, BiGG ECOAI163_3E7Z10Z_x
MetaNetX MNXR156123
